Tretinoin (part 4 of 15)
Homo sapiens, Comparative Toxicogenomics Database, MeSH D014212

- [sodium arsenite co-treated with Tretinoin] results in increased expression of ALDH18A1 protein (PMID 39571964)
- [ALDH1A1 protein co-treated with SDR16C5 protein] results in increased chemical synthesis of Tretinoin (PMID 27793605)
- Tretinoin results in decreased expression of and results in decreased activity of ALDH1A1 protein (PMID 15470086)
- ALDH1A2 protein results in increased chemical synthesis of Tretinoin (PMID 16166285)
- [Chir 99021 co-treated with 4-(5-benzo(1,3)dioxol-5-yl-4-pyridin-2-yl-1H-imidazol-2-yl)benzamide co-treated with Tretinoin] results in increased expression of ALDH1A2 mRNA (PMID 31711903)
- [PPARG protein results in increased expression of ALDH1A2 protein] which results in increased chemical synthesis of Tretinoin (PMID 16982809)
- ALDH1A3 protein results in increased chemical synthesis of Tretinoin (PMID 17526768)
- Tretinoin results in decreased expression of and results in decreased activity of ALDH3A1 protein (PMID 15470086)
- [sodium arsenite co-treated with Tretinoin] results in increased expression of ALDOA protein (PMID 39571964)
- [Tretinoin co-treated with Arsenic Trioxide] results in increased expression of ALDOA mRNA (PMID 15894607)
- [Tretinoin co-treated with ALK gene mutant form] results in increased cleavage of CASP3 protein (PMID 20576349)
- Tretinoin affects the reaction [IL4 protein results in increased expression of ALOX15 protein] (PMID 15996861)
- [Tretinoin co-treated with Arsenic Trioxide] results in increased expression of ALOX5AP mRNA (PMID 15894607)
- Tosylphenylalanyl Chloromethyl Ketone inhibits the reaction [Tunicamycin inhibits the reaction [Tretinoin results in increased activity of ALPL protein]] (PMID 10567916)
- Tretinoin inhibits the reaction [Tunicamycin results in increased degradation of ALPL protein] (PMID 10567916)
- Tretinoin results in increased expression of and results in increased N-linked glycosylation of ALPL protein (PMID 10567916)
- Tunicamycin inhibits the reaction [Tretinoin results in increased activity of ALPL protein] (PMID 10567916)
- [sodium arsenite co-treated with Tretinoin] results in increased expression of ANKMY2 protein (PMID 39571964)
- Thiophenes analog promotes the reaction [Tretinoin results in increased expression of ANXA1 mRNA] (PMID 16140955)
- Tretinoin affects the localization of and results in decreased expression of ANXA2 protein (PMID 12165291)
- Tretinoin promotes the reaction [tributyltin results in decreased expression of ANXA5 protein] (PMID 30806631)
- Tretinoin promotes the reaction [triphenyltin chloride results in decreased expression of ANXA5 protein] (PMID 30806631)
- [sodium arsenite co-treated with Tretinoin] results in increased expression of AP1B1 protein (PMID 39571964)
- BDNF protein inhibits the reaction [Tretinoin results in increased N-linked glycosylation of APLP1 protein] (PMID 16150056)
- [Tretinoin co-treated with Arsenic Trioxide] results in increased expression of APLP2 mRNA (PMID 15894607)
- Tretinoin results in increased metabolism of and results in increased secretion of APLP2 protein (PMID 16150056)
- [4-(5-benzo(1,3)dioxol-5-yl-4-pyridin-2-yl-1H-imidazol-2-yl)benzamide co-treated with Tretinoin] inhibits the reaction [Chir 99021 results in increased expression of APOA1 mRNA] (PMID 31711903)
- RXRA promotes the reaction [Tretinoin results in increased expression of APOA2 mRNA] (PMID 8668150)
- APOD protein binds to Tretinoin (PMID 28182653)
- Aluminum Hydroxide promotes the reaction [[BDNF protein co-treated with Tretinoin] results in increased expression of APP protein] (PMID 37989595)
- [BDNF protein co-treated with Tretinoin] results in increased expression of APP protein (PMID 16150056, 37989595)
- Coconut Oil inhibits the reaction [Aluminum Hydroxide promotes the reaction [[BDNF protein co-treated with Tretinoin] results in increased expression of APP protein]] (PMID 37989595)
- Coconut Oil inhibits the reaction [[BDNF protein co-treated with Tretinoin] results in increased expression of APP protein] (PMID 37989595)
- Go 6976 inhibits the reaction [Tretinoin results in increased secretion of APP protein modified form] (PMID 19476501)
- Tretinoin promotes the reaction [Triiodothyronine results in decreased secretion of APP protein] (PMID 17199430)
- Tretinoin results in increased metabolism of and results in increased secretion of APP protein (PMID 16150056)
- [sodium arsenite co-treated with Tretinoin] results in decreased expression of APPL1 protein (PMID 39571964)
- AQP9 protein affects the reaction [Arsenic Trioxide promotes the reaction [Tretinoin results in decreased expression of and results in increased degradation of PIN1 protein]] (PMID 30093655)
- AQP9 protein affects the reaction [Tretinoin promotes the reaction [Arsenic Trioxide results in decreased expression of and results in increased degradation of PIN1 protein]] (PMID 30093655)
- [Tretinoin co-treated with Arsenic Trioxide] results in increased expression of AQP9 mRNA (PMID 19225113)
- [Tretinoin results in increased expression of AQP9 mRNA] which results in increased import of Arsenic Trioxide (PMID 16968895)
- [Tretinoin results in increased expression of AQP9 mRNA] which results in increased susceptibility to Arsenic Trioxide (PMID 16968895)
- [Tretinoin co-treated with Arsenic Trioxide] results in decreased expression of ARHGAP26 mRNA (PMID 15894607)
- [Tretinoin co-treated with Arsenic Trioxide] results in increased expression of ARHGAP9 mRNA (PMID 15894607)
- [sodium arsenite co-treated with Tretinoin] results in decreased expression of ARIH2 protein (PMID 39571964)
- [sodium arsenite co-treated with Tretinoin] results in decreased expression of ARL2 protein (PMID 39571964)
- [sodium arsenite co-treated with Tretinoin] results in decreased expression of ARL2BP protein (PMID 39571964)
- ARL6IP5 protein affects the reaction [Tretinoin results in increased phosphorylation of MAPK1 protein] (PMID 16922813)
- ARL6IP5 protein affects the reaction [Tretinoin results in increased phosphorylation of MAPK3 protein] (PMID 16922813)
- ARL6IP5 protein results in increased susceptibility to Tretinoin (PMID 16922813)
- Tetradecanoylphorbol Acetate inhibits the reaction [Tretinoin results in increased expression of ARL6IP5 mRNA] (PMID 16468075)
- [Tretinoin co-treated with Arsenic Trioxide] results in increased expression of ARL6IP5 mRNA (PMID 16468075)
- [Tetrachlorodibenzodioxin co-treated with Tretinoin] results in decreased expression of ARNT mRNA (PMID 15075337)
- [Tretinoin co-treated with Arsenic Trioxide] results in increased expression of ARPC1B mRNA (PMID 15894607)
- [Tretinoin co-treated with Arsenic Trioxide] results in decreased expression of ASS1 mRNA (PMID 15894607)
- DAPK2 protein affects the reaction [Tretinoin promotes the reaction [ATG5 protein binds to ATG12 protein]] (PMID 28978663)
- Tretinoin promotes the reaction [ATG5 protein binds to ATG12 protein] (PMID 28978663)
- SPI1 protein affects the reaction [Tretinoin results in increased expression of ATG3 mRNA] (PMID 29743969)
- SPI1 protein affects the reaction [Tretinoin results in increased expression of ATG4D mRNA] (PMID 29743969)
- ATG5 protein affects the reaction [Tretinoin results in increased metabolism of and affects the localization of MAP1LC3B protein] (PMID 29743969)
- SPI1 protein affects the reaction [Tretinoin results in increased expression of ATG5 mRNA] (PMID 29743969)
- HSF1 protein affects the reaction [Tretinoin inhibits the reaction [sodium arsenite results in increased expression of ATG7 protein]] (PMID 30309986)
- Tretinoin inhibits the reaction [sodium arsenite results in increased expression of ATG7 protein] (PMID 30309986)
- [sodium arsenite co-treated with Tretinoin] results in increased expression of ATP1B3 protein (PMID 39571964)
- [IFNB1 protein co-treated with Tretinoin] results in increased expression of ATP5IF1 protein (PMID 16826196)
- [Tretinoin co-treated with Arsenic Trioxide] results in increased expression of ATP6V0D1 mRNA (PMID 15894607)
- [sodium arsenite co-treated with Tretinoin] results in increased expression of ATP6V1G2 protein (PMID 39571964)
- Arsenic Trioxide promotes the reaction [Tretinoin results in decreased expression of AZU1 mRNA] (PMID 26892147)
- [Tretinoin co-treated with Arsenic Trioxide] results in decreased expression of B3GAT3 mRNA (PMID 15894607)
- [sodium arsenite co-treated with Tretinoin] results in decreased expression of B4GALNT1 protein (PMID 39571964)
- [sodium arsenite co-treated with Tretinoin] results in decreased expression of BABAM1 protein (PMID 39571964)
- [alpha-pyrrolidinononanophenone analog co-treated with Tretinoin] results in increased expression of BACH1 protein (PMID 38040126)
- [Tretinoin co-treated with Zoledronic Acid] results in increased expression of BAD protein (PMID 20349282)
- [Melatonin co-treated with Tretinoin] results in increased expression of BAK1 protein (PMID 10965999)
- leptomycin B inhibits the reaction [Tretinoin results in increased expression of BAX protein] (PMID 14592536)
- leupeptin inhibits the reaction [Tretinoin results in increased cleavage of BAX protein] (PMID 16242776)
- [Melatonin co-treated with Tretinoin] results in increased expression of BAX protein (PMID 10965999)
- TGFB1 protein inhibits the reaction [Tretinoin results in increased cleavage of BAX protein] (PMID 16242776)
- [Tretinoin co-treated with IFNG protein] results in increased expression of BAX protein (PMID 17960384)
- [Tretinoin co-treated with Melatonin] results in increased expression of BAX protein (PMID 9649124)
- [Tretinoin co-treated with Zoledronic Acid] results in increased expression of BAX protein (PMID 20349282)
- Tretinoin inhibits the reaction [perfluorooctanoic acid results in increased expression of BAX protein] (PMID 32971237)
- Tretinoin inhibits the reaction [Cisplatin results in increased expression of BBC3 mRNA] (PMID 21532991)
- [1,5-dihydroxyisoquinoline co-treated with Tretinoin] results in decreased expression of BCL2 protein (PMID 10713328)
- [Calcitriol co-treated with Tretinoin] results in decreased expression of BCL2 protein (PMID 10713328)
- [IDH1 protein affects the susceptibility to Tretinoin] which affects the expression of BCL2 protein (PMID 26951332)
- leptomycin B inhibits the reaction [Tretinoin results in decreased expression of BCL2 protein] (PMID 14592536)
- [Melatonin co-treated with Tretinoin] results in decreased expression of BCL2 protein (PMID 10965999)
- [Tretinoin co-treated with Arsenic Trioxide] results in decreased expression of BCL2 mRNA (PMID 15894607)
- [Tretinoin co-treated with IFNG protein] results in decreased expression of BCL2 protein (PMID 17960384)
- [Tretinoin co-treated with Melatonin] results in decreased expression of BCL2 protein (PMID 9649124)
- [Tretinoin co-treated with Paclitaxel] results in decreased expression of BCL2 protein (PMID 17701358)
- [Tretinoin co-treated with Paclitaxel] results in increased phosphorylation of BCL2 protein (PMID 18098270)
- [Tretinoin co-treated with Zoledronic Acid] results in decreased expression of BCL2 protein (PMID 20349282)
- Tretinoin inhibits the reaction [perfluorooctanoic acid results in decreased expression of BCL2 protein] (PMID 32971237)
- [Troglitazone co-treated with Tretinoin] results in decreased expression of BCL2 protein (PMID 9671760)
- [Tretinoin co-treated with Arsenic Trioxide co-treated with Butyrates] results in increased expression of BCL2A1 mRNA (PMID 12130515)
- [Tretinoin co-treated with Arsenic Trioxide co-treated with hexamethylene bisacetamide] results in increased expression of BCL2A1 mRNA (PMID 12130515)
- [Tretinoin co-treated with Arsenic Trioxide] results in increased expression of BCL2A1 mRNA (PMID 12130515, 15894607)
- [Tretinoin co-treated with Butyrates] results in increased expression of BCL2A1 mRNA (PMID 12130515)
- [Tretinoin co-treated with hexamethylene bisacetamide] results in increased expression of BCL2A1 mRNA (PMID 12130515)
- [Tretinoin results in increased expression of BCL2A1 mRNA] which results in decreased susceptibility to Doxorubicin (PMID 16572199)
- Arsenic Trioxide inhibits the reaction [Tretinoin results in increased expression of BCL2A1A protein] (PMID 11133770)
- CYP26A1 protein inhibits the reaction [Tretinoin promotes the reaction [Hydrogen Peroxide results in decreased expression of BCL2L1 protein]] (PMID 15703382)
- CYP26A1 protein inhibits the reaction [Tretinoin results in decreased expression of BCL2L1 protein] (PMID 15703382)
- leptomycin B inhibits the reaction [Tretinoin results in decreased expression of BCL2L1 protein] (PMID 14592536)
- [Tretinoin co-treated with U 0126] results in decreased expression of BCL2L1 protein (PMID 34058077)
- Tretinoin promotes the reaction [Hydrogen Peroxide results in decreased expression of BCL2L1 protein] (PMID 15703382)
- [sodium arsenite co-treated with Tretinoin] results in decreased expression of BDH2 protein (PMID 39571964)
- Aluminum Hydroxide inhibits the reaction [[Tretinoin co-treated with BDNF protein] results in increased expression of MAPT protein] (PMID 37409350)
- Aluminum Hydroxide promotes the reaction [[BDNF protein co-treated with Tretinoin] results in decreased expression of SLC6A3 protein] (PMID 37989595)
- Aluminum Hydroxide promotes the reaction [[Tretinoin co-treated with BDNF protein] results in decreased expression of PPP1CA protein] (PMID 37409350)
- Aluminum Hydroxide promotes the reaction [[Tretinoin co-treated with BDNF protein] results in decreased expression of WNT5A protein] (PMID 37409350)
- Aluminum Hydroxide promotes the reaction [[Tretinoin co-treated with BDNF protein] results in increased expression of GSK3B protein] (PMID 37409350)
- [BDNF protein co-treated with Tretinoin co-treated with Aluminum Hydroxide] results in increased expression of MAPT protein (PMID 37989595)
- [BDNF protein co-treated with Tretinoin co-treated with Aluminum Hydroxide] results in increased expression of SNCA protein (PMID 37989595)
- [BDNF protein co-treated with Tretinoin] results in decreased expression of SLC6A3 protein (PMID 37989595)
- [BDNF protein co-treated with Tretinoin] results in increased expression of MAPT protein (PMID 37989595)
- [BDNF protein co-treated with Tretinoin] results in increased expression of SNCA protein (PMID 37989595)
- Coconut Oil inhibits the reaction [Aluminum Hydroxide promotes the reaction [[BDNF protein co-treated with Tretinoin] results in decreased expression of SLC6A3 protein]] (PMID 37989595)
- Coconut Oil inhibits the reaction [[BDNF protein co-treated with Tretinoin co-treated with Aluminum Hydroxide] results in increased expression of MAPT protein] (PMID 37989595)
- Coconut Oil inhibits the reaction [[BDNF protein co-treated with Tretinoin co-treated with Aluminum Hydroxide] results in increased expression of SNCA protein] (PMID 37989595)
- Coconut Oil inhibits the reaction [[BDNF protein co-treated with Tretinoin] results in decreased expression of SLC6A3 protein] (PMID 37989595)
- Coconut Oil inhibits the reaction [[BDNF protein co-treated with Tretinoin] results in increased expression of MAPT protein] (PMID 37989595)
- dihydrolipoic acid inhibits the reaction [Aluminum Hydroxide promotes the reaction [[Tretinoin co-treated with BDNF protein] results in decreased expression of PPP1CA protein]] (PMID 37409350)
- dihydrolipoic acid inhibits the reaction [Aluminum Hydroxide promotes the reaction [[Tretinoin co-treated with BDNF protein] results in decreased expression of WNT5A protein]] (PMID 37409350)
- dihydrolipoic acid inhibits the reaction [Aluminum Hydroxide promotes the reaction [[Tretinoin co-treated with BDNF protein] results in increased expression of GSK3B protein]] (PMID 37409350)
- dihydrolipoic acid inhibits the reaction [[Tretinoin co-treated with Aluminum Hydroxide co-treated with BDNF protein] results in decreased expression of CTNNB1 protein] (PMID 37409350)
- dihydrolipoic acid inhibits the reaction [[Tretinoin co-treated with BDNF protein] results in decreased expression of CTNNB1 protein] (PMID 37409350)
- dihydrolipoic acid inhibits the reaction [[Tretinoin co-treated with BDNF protein] results in decreased expression of PPP1CA protein] (PMID 37409350)
- dihydrolipoic acid inhibits the reaction [[Tretinoin co-treated with BDNF protein] results in decreased expression of WNT5A protein] (PMID 37409350)
- dihydrolipoic acid inhibits the reaction [[Tretinoin co-treated with BDNF protein] results in increased expression of GSK3B protein] (PMID 37409350)
- dihydrolipoic acid inhibits the reaction [[Tretinoin co-treated with BDNF protein] results in increased expression of MAPT protein] (PMID 37409350)
- dihydrolipoic acid promotes the reaction [Aluminum Hydroxide inhibits the reaction [[Tretinoin co-treated with BDNF protein] results in increased expression of MAPT protein]] (PMID 37409350)
- [Tretinoin co-treated with Aluminum Hydroxide co-treated with BDNF protein] results in decreased expression of CTNNB1 protein (PMID 37409350)
- [Tretinoin co-treated with BDNF protein] results in decreased expression of CTNNB1 protein (PMID 37409350)
- [Tretinoin co-treated with BDNF protein] results in decreased expression of PPP1CA protein (PMID 37409350)
- [Tretinoin co-treated with BDNF protein] results in decreased expression of WNT5A protein (PMID 37409350)
- [Tretinoin co-treated with BDNF protein] results in increased expression of GSK3B protein (PMID 37409350)
- [Tretinoin co-treated with BDNF protein] results in increased expression of MAPT protein (PMID 37409350)
- [Tretinoin co-treated with Arsenic Trioxide] results in increased expression of BHLHE40 mRNA (PMID 15894607)
- [Tretinoin co-treated with Paclitaxel] results in increased cleavage of BID protein (PMID 18098270)
- Thiophenes analog promotes the reaction [Tretinoin results in increased expression of BIRC2 mRNA] (PMID 16140955)
- [Tretinoin co-treated with Paclitaxel] results in decreased expression of BIRC2 protein (PMID 17701358, 18098270)
- [Tretinoin co-treated with Zoledronic Acid] results in decreased expression of BIRC2 mRNA (PMID 20349282)
- [Tretinoin co-treated with Paclitaxel] results in decreased expression of BIRC3 protein (PMID 17701358, 18098270)
- FLT3 gene mutant form promotes the reaction [[D-65476 co-treated with Tretinoin] results in decreased expression of BIRC5 mRNA] (PMID 16473406)
- FLT3 gene mutant form promotes the reaction [[D-65476 co-treated with Tretinoin] results in decreased expression of BIRC5 protein] (PMID 16473406)
- [Tretinoin co-treated with Paclitaxel] results in decreased expression of BIRC5 protein (PMID 17701358, 18098270)
- [Tretinoin co-treated with Zoledronic Acid] results in decreased expression of BIRC5 mRNA (PMID 20349282)
- [Tretinoin co-treated with Zoledronic Acid] results in decreased expression of BIRC5 protein (PMID 20349282)
- Tretinoin promotes the reaction [Rosiglitazone results in decreased expression of BIRC5 mRNA] (PMID 19467017, 19731824)
- Tretinoin promotes the reaction [BMP2 protein results in increased expression of SOST mRNA] (PMID 15268896)
- [Chir 99021 co-treated with BMP4 protein co-treated with FGF10 protein co-treated with FGF7 protein co-treated with Tretinoin] results in increased expression of CD68 mRNA (PMID 35267148)
- [Chir 99021 co-treated with BMP4 protein co-treated with FGF10 protein co-treated with FGF7 protein co-treated with Tretinoin] results in increased expression of CSF2 mRNA (PMID 35267148)
- [Chir 99021 co-treated with BMP4 protein co-treated with FGF10 protein co-treated with FGF7 protein co-treated with Tretinoin] results in increased expression of HOPX mRNA (PMID 35267148)
- [Chir 99021 co-treated with BMP4 protein co-treated with FGF10 protein co-treated with FGF7 protein co-treated with Tretinoin] results in increased expression of MUC1 protein (PMID 35267148)
- [Chir 99021 co-treated with BMP4 protein co-treated with FGF10 protein co-treated with FGF7 protein co-treated with Tretinoin] results in increased expression of MUC5AC mRNA (PMID 35267148)
- [Chir 99021 co-treated with BMP4 protein co-treated with FGF10 protein co-treated with FGF7 protein co-treated with Tretinoin] results in increased expression of NKX2-1 mRNA (PMID 35267148)
- [Chir 99021 co-treated with BMP4 protein co-treated with FGF10 protein co-treated with FGF7 protein co-treated with Tretinoin] results in increased expression of PPARG mRNA (PMID 35267148)
- [Chir 99021 co-treated with BMP4 protein co-treated with FGF10 protein co-treated with FGF7 protein co-treated with Tretinoin] results in increased expression of SFTPA mRNA (PMID 35267148)
- [Chir 99021 co-treated with BMP4 protein co-treated with FGF10 protein co-treated with FGF7 protein co-treated with Tretinoin] results in increased expression of SFTPC mRNA (PMID 35267148)
- [Chir 99021 co-treated with BMP4 protein co-treated with FGF10 protein co-treated with FGF7 protein co-treated with Tretinoin] results in increased expression of SOX9 mRNA (PMID 35267148)
- [Chir 99021 co-treated with BMP4 protein co-treated with FGF10 protein co-treated with FGF7 protein co-treated with Tretinoin] results in increased expression of TTF1 protein (PMID 35267148)
- [Tretinoin co-treated with BMP4 protein] results in increased expression of KRT18 protein (PMID 30397335)
- [Tretinoin co-treated with BMP4 protein] results in increased expression of TP63 protein (PMID 30397335)
- Tretinoin promotes the reaction [BMP4 protein results in increased expression of SOST mRNA] (PMID 15268896)
- Tretinoin promotes the reaction [BMP6 protein results in increased expression of SOST mRNA] (PMID 15268896)
- [Chir 99021 co-treated with 4-(5-benzo(1,3)dioxol-5-yl-4-pyridin-2-yl-1H-imidazol-2-yl)benzamide co-treated with Tretinoin] results in increased expression of BRACHYURY mRNA (PMID 31711903)
- [sodium arsenite co-treated with Tretinoin] results in increased expression of BRCC3 protein (PMID 39571964)
- [Tretinoin co-treated with Arsenic Trioxide] results in increased expression of BST2 mRNA (PMID 15894607)
- BTG2 protein affects the susceptibility to Tretinoin (PMID 16782888)
- Tretinoin inhibits the reaction [BTG2 protein binds to RARA protein] (PMID 16782888)
- [sodium arsenite co-treated with Tretinoin] results in decreased expression of BUD31 protein (PMID 39571964)
- [sodium arsenite co-treated with Tretinoin] results in decreased expression of C18ORF32 protein (PMID 39571964)
- Tretinoin inhibits the reaction [CAMK2G protein binds to CEBPE promoter] (PMID 17431504)
- Tretinoin promotes the reaction [IFNG protein promotes the reaction [IRF1 protein results in increased expression of CASP1 mRNA]] (PMID 16085646)
- Tretinoin promotes the reaction [IFNG protein results in increased expression of CASP1 mRNA] (PMID 16085646)
- Tretinoin results in increased expression of and results in increased cleavage of CASP1 protein (PMID 23830798)
- [Tretinoin co-treated with Paclitaxel] results in increased expression of CASP12 protein (PMID 17701358)
- Acetylcysteine inhibits the reaction [[alpha-pyrrolidinononanophenone analog co-treated with Tretinoin] results in increased activity of CASP3 protein] (PMID 38040126)
- [alpha-pyrrolidinononanophenone analog co-treated with Tretinoin] results in increased activity of CASP3 protein (PMID 38040126)
- [alpha-Tocopherol co-treated with Tretinoin] results in increased activity of CASP3 protein (PMID 17874176)
- CYP26A1 protein inhibits the reaction [Tretinoin results in increased cleavage of CASP3 protein] (PMID 15703382)
- [IDH1 protein affects the susceptibility to Tretinoin] which affects the cleavage of CASP3 protein (PMID 26951332)
- [IFNB1 protein co-treated with Tretinoin] results in increased cleavage of and results in increased activity of CASP3 protein (PMID 16826196)
- LTF protein inhibits the reaction [Tretinoin results in increased activity of CASP3 protein] (PMID 16168621)
- MGAT5 protein inhibits the reaction [Tretinoin results in increased activity of CASP3 protein] (PMID 16411021)
- RARA gene mutant form inhibits the reaction [Tretinoin promotes the reaction [Arsenic Trioxide results in increased activity of CASP3 protein]] (PMID 25003661)
- TGFB1 protein inhibits the reaction [Tretinoin results in increased cleavage of and results in increased activity of CASP3 protein] (PMID 16242776)
- [Tretinoin co-treated with IFNG protein] results in increased activity of CASP3 protein (PMID 16947022, 17960384)
- [Tretinoin co-treated with Paclitaxel] results in increased activity of CASP3 protein (PMID 17701358)
- [Tretinoin co-treated with RGFP966] results in increased cleavage of CASP3 protein (PMID 36894687)
- [Tretinoin co-treated with Zoledronic Acid] results in increased activity of CASP3 protein (PMID 20349282)
- Tretinoin inhibits the reaction [perfluorooctanoic acid results in increased cleavage of CASP3 protein] (PMID 32971237)
- Tretinoin promotes the reaction [Arsenic Trioxide results in increased activity of CASP3 protein] (PMID 25003661)
- Tretinoin promotes the reaction [[GJB1 protein co-treated with GJB2 protein] promotes the reaction [Cisplatin results in increased activity of CASP3 protein]] (PMID 23747833)
- Tretinoin promotes the reaction [Imatinib Mesylate results in increased activity of CASP3 protein] (PMID 17915318)
- Tretinoin promotes the reaction [Rosiglitazone results in increased activity of CASP3 protein] (PMID 19467017, 19731824)
- Tretinoin results in increased cleavage of and results in increased activity of CASP3 protein (PMID 16242776)
- Tretinoin results in increased expression of and results in increased cleavage of CASP3 protein (PMID 23830798)
- [sodium arsenite co-treated with Tretinoin] results in decreased expression of CASP6 protein (PMID 39571964)
- CRABP2 protein promotes the reaction [Tretinoin results in increased cleavage of and results in increased activity of CASP7 protein] (PMID 16166294)
- Cycloheximide inhibits the reaction [Tretinoin results in increased expression of CASP7 mRNA] (PMID 16166294)
- [Tretinoin co-treated with Zoledronic Acid] results in increased activity of CASP7 protein (PMID 20349282)
- Tretinoin results in increased cleavage of and results in increased activity of CASP7 protein (PMID 16166294)
- TGFB1 protein inhibits the reaction [Tretinoin results in increased cleavage of and results in increased activity of CASP8 protein] (PMID 16242776)
- [Tretinoin co-treated with Paclitaxel] results in increased cleavage of CASP8 protein (PMID 18098270)
- Tretinoin results in increased cleavage of and results in increased activity of CASP8 protein (PMID 16242776)
- CRABP2 protein promotes the reaction [Tretinoin results in increased cleavage of and results in increased activity of CASP9 protein] (PMID 16166294)
- CRABP2 protein promotes the reaction [Tretinoin results in increased expression of CASP9 mRNA] (PMID 16166294)
- [IFNB1 protein co-treated with Tretinoin] results in increased cleavage of and results in increased activity of CASP9 protein (PMID 16826196)
- [Tretinoin co-treated with Paclitaxel] results in increased cleavage of and results in increased activity of CASP9 protein (PMID 17701358)
- Tretinoin promotes the reaction [[GJB1 protein co-treated with GJB2 protein] promotes the reaction [Cisplatin results in increased activity of CASP9 protein]] (PMID 23747833)
- Tretinoin results in increased cleavage of and results in increased activity of CASP9 protein (PMID 16166294, 17387344)
- [Tretinoin co-treated with Arsenic Trioxide] results in increased expression of CAV2 mRNA (PMID 15894607)
- [sodium arsenite co-treated with Tretinoin] results in increased expression of CCDC167 protein (PMID 39571964)
- [Arsenic Trioxide co-treated with Tretinoin] results in increased expression of CCL1 mRNA (PMID 19828696)
- [Arsenic Trioxide co-treated with Tretinoin] results in increased expression of CCL2 mRNA (PMID 19828696)
- [Arsenic Trioxide co-treated with Tretinoin] results in increased expression of CCL2 protein (PMID 19828696)
- KAT2B protein promotes the reaction [Tretinoin results in increased expression of CCL2 mRNA] (PMID 28053092)
